MNXR104909: TMP transport inout via proton symport

Reaction: PMF (MNXM01) [side 1] + 5-methyl-UMP (MNXM87343) [side 1] = PMF (MNXM01) [side 2] + 5-methyl-UMP (MNXM87343) [side 2]
Mass and charge balanced. Transport between compartments.
Compounds:
- PMF (MNXM01; mnx:PMF), H, charge 1, SMILES [H+]
- 5-methyl-UMP (MNXM87343; chebi:142797), C10H13N2O9P, charge -2, SMILES CC1=CN([C@@H]2O[C@H](COP(=O)([O-])[O-])[C@@H](O)[C@H]2O)C(=O)NC1=O

The same reaction in each source database:
- BiGG TMPt6 (TMP transport inout via proton symport): H+ [cytosol] + Trimetaphosphate P3O9 [cytosol] = H+ [extracellular] + Trimetaphosphate P3O9 [extracellular]
